rocR regulon
Bacillus subtilis subsp. subtilis str. 168, Abasy Atlas

Regulator gene: BSU40350, transcriptional regulator (NtrC/NifA family)

Activated targets (7):
- rocD (BSU40340), ornithine aminotransferase: weak evidence
- rocE (BSU40330), amino acid permease RocE: weak evidence
- rocF (BSU40320), arginase: weak evidence
- rocG (BSU37790), catabolic NAD-specific glutamate dehydrogenase RocG: weak evidence
- rocA (BSU37780), 1-pyrroline-5-carboxylate dehydrogenase: weak evidence
- rocB (BSU37770), arginine utilization protein RocB: weak evidence
- rocC (BSU37760), amino acid permease RocC: weak evidence

Repressed targets (2):
- rocR (BSU40350), arginine utilization regulatory protein RocR: weak evidence
- lexA (BSU17850), lexa repressor: weak evidence
